Decoupling strategies of the TCA cycle and glycolytic pathway and its effects on strain growth
Decoupled tricarboxylic acid cycle and glycolysis of Corynebacterium glutamicum combined with acetate supply promote high-yield biosynthesis of l-homoserine. Daobin Wang, et al. Synth Syst Biotechnol. 2025 Dec;10(4). PMC12395983, F3

Decoupling strategies of the TCA cycle and glycolytic pathway and its effects on strain growth.(A) Decoupling strategies of the TCA cycle and glycolytic pathway. The enzymes encoded by the genes are as follows, aceE: the E1 component of the pyruvate dehydrogenase complex, EC: 1.2.4.1; aspB_Pa: NADH-dependent l-aspartate dehydrogenase from P. aeruginosa; Cgl0551: phosphoenolpyruvate synthase, EC: 2.7.9.2; Cgl0552: phosphoenolpyruvate synthase, EC: 2.7.9.2; Cgl2089: pyruvate kinase, EC: 2.7.1.40; Cgl2910: pyruvate kinase, EC: 2.7.1.40; gltA: citrate synthase, EC: 2.3.3.1. (B) Fermentation results of the engineered strains
